alsterpaullone
Rattus norvegicus, Comparative Toxicogenomics Database, MeSH C120793

Interactions in context:
- alsterpaullone inhibits the reaction [Colchicine results in increased activity of CASP3 protein] (PMID 20300959)

Effects on cell and tissue processes:
- alsterpaullone inhibits the reaction [Colchicine results in increased apoptotic process], in PC12 Cells (PMID 20300959)
- alsterpaullone inhibits the reaction [Cyclosporine results in increased apoptotic process], in Cerebellar Cortex, Neurons, Cells, Cultured (PMID 17166486)
- alsterpaullone inhibits the reaction [Cyclosporine results in increased apoptotic process], in PC12 Cells (PMID 17385075)
- alsterpaullone inhibits the reaction [Tacrolimus results in increased apoptotic process], in Cerebellar Cortex, Neurons, Cells, Cultured (PMID 17166486)
- alsterpaullone inhibits the reaction [Tacrolimus results in increased apoptotic process], in PC12 Cells (PMID 17385075)
